Reaction: Fe(II)-heme o (MNXM1107744) + H2O (WATER) = Heme A (MNXM737850)
Not balanced or not checked.
Compounds:
- Fe(II)-heme o (MNXM1107744; chebi:60530), C49H56FeN4O5, charge -2, SMILES C=CC1=C(C)C2=[N+]3C1=CC1=C(C)C(CCC(=O)[O-])=C4C=C5C(CCC(=O)[O-])=C(C)C6=[N+]5[Fe-2]3(N3C(=C6)C(C)=C([C@@H](O)CC/C=C(\C)CC/C=C(\C)CCC=C(C)C)C3=C2)N14
- H2O (WATER; mnx:WATER), H2O, charge 0, SMILES [H]O[H]
- Heme A (MNXM737850; keggC:C15670), C49H56FeN4O6, charge 0, SMILES C=CC1=C(C)/C2=C/C3=C(C(O)CC/C=C(\C)CC/C=C(\C)CCC=C(C)C)C(C)=C4/C=C5\N=C(/C=C6C(/CCC(=O)O)=C(C)/C(=C/C1=N2)N/6[Fe]N43)C(CCC(=O)O)=C5C=O

The same reaction in each source database:
- BiGG: 4 H+ + Heme A C49H55FeN4O6 = H2O H2O + Heme O C49H56FeN4O5
- BiGG: 5 H+ + Heme A C49H55FeN4O6 = H2O H2O + Heme O C49H56FeN4O5

Names: Heme A synthase; Heme a synthase (mitochondria)
EC numbers: 1.3
Source identifiers: BiGG HEMEAS, BiGG HEMEASm
MetaNetX MNXR145183
